11alpha-Hydroxyprogesterone (cpd02348) in ModelSEED biochemistry

formula C21H30O3, charge 0, mass 330.0; SMILES CC(=O)C1CC[C@H]2[C@@H]3CC=C4CC(=O)CC[C@]4(C)[C@H]3[C@H](O)C[C@]12C; InChIKey AADGIVANXMJZCW-ODYOLWGQSA-N

KEGG C03747; MetaCyc CPD-272

Formed in:
- O2 + Progesterone + AH2 <=> H2O + 11alpha-Hydroxyprogesterone + A (rxn06131, EC 1.14.99.14)
- O2 + Progesterone + Donor-H2 <=> H2O + 11alpha-Hydroxyprogesterone + Acceptor (rxn20614, EC 1.14.99.14)